Organism: Homo sapiens (part 2 of 3)

Steps (the source gives no order), 28 in all:

(14) Association of procollagen type XIV
Equation: 3 Alpha-1(XIV) chains -> C-linked procollagen type XIV trimer
Takes place in: endoplasmic reticulum lumen
The C-terminal region of the propeptide is required for association of the three alpha chains into a trimeric non-helical procollagen. Alignment determines the composition of the trimer, brings the individual chains into the correct register and initiates formation of the triple helix at the C-terminus, which then proceeds to the N-terminus in a zipper-like fashion (Engel & Prockop 1991). Most early refolding studies were performed with collagen type III which contains a disulfide linkage at the C-terminus of its triple helix (Bächinger et al. 1978, Bruckner et al. 1978) that acts as a permanent linker even after removal of the non-collagenous domains.
Mutations within the C-propeptides further suggest that they are crucial for the correct interaction of the three polypeptide chains and for subsequent correct folding (refs. in Boudko et al. 2011).
Where:
  Alpha-1(XIV) chains = any of 3x4Hyp-3Hyp-GalHyl-COL14A1, 3x4Hyp-3Hyp-5Hyl-COL14A1, 3x4Hyp-3Hyp-GlcGalHyl-COL14A1, 3x4Hyp-3Hyp-COL14A1, 3x4Hyp-GalHyl-COL14A1, 3x4Hyp-5Hyl-COL14A1, 3x4Hyp-GlcGalHyl-COL14A1, 3x4Hyp-COL14A1, GalHyl-COL14A1, 5Hyl-COL14A1, COL14A1, GlcGalHyl-COL14A1
  3x4Hyp-3Hyp-GalHyl-COL14A1: with 3 x (2S,4R)-4-hydroxyproline, (2S,3S)-3-hydroxyproline, O5-galactosyl-L-hydroxylysine
  3x4Hyp-3Hyp-5Hyl-COL14A1: with 3 x (2S,4R)-4-hydroxyproline, (2S,3S)-3-hydroxyproline, (2S,5R)-5-hydroxylysine
  3x4Hyp-3Hyp-GlcGalHyl-COL14A1: with 3 x (2S,4R)-4-hydroxyproline, (2S,3S)-3-hydroxyproline, O5-glucosylgalactosyl-L-hydroxylysine
  3x4Hyp-3Hyp-COL14A1: with 3 x (2S,4R)-4-hydroxyproline, (2S,3S)-3-hydroxyproline
  3x4Hyp-GalHyl-COL14A1: with 3 x (2S,4R)-4-hydroxyproline, O5-galactosyl-L-hydroxylysine
  3x4Hyp-5Hyl-COL14A1: with 3 x (2S,4R)-4-hydroxyproline, (2S,5R)-5-hydroxylysine
  3x4Hyp-GlcGalHyl-COL14A1: with 3 x (2S,4R)-4-hydroxyproline, O5-glucosylgalactosyl-L-hydroxylysine
  3x4Hyp-COL14A1: with 3 x (2S,4R)-4-hydroxyproline
  GalHyl-COL14A1: with O5-galactosyl-L-hydroxylysine
  5Hyl-COL14A1: with (2S,5R)-5-hydroxylysine
  GlcGalHyl-COL14A1: with O5-glucosylgalactosyl-L-hydroxylysine
  C-linked procollagen type XIV trimer = complex of 3 Alpha-1(XIV) chains
Evidence (PubMed): 1867713, 710450, 22001560, 710449, 171650
Follows, from another pathway: P4HB:4-Hyp collagen propeptides dissociates; Prolyl 3-hydroxylases:Fe2+:3,4-Hyp collagen propeptides dissociates; Lysyl hydroxylated collagen propeptides dissociate from Lysyl hydroxylases; COLGALT1,COLGALT2:Galactosyl-hydroxylysyl collagen propeptides dissociates; PLOD3:Fe2+ dimer:Galactosyl-hydroxylysyl collagen propeptides dissociates; PLOD3:Fe2+ dimer:Glucosyl-galactosyl-hydroxylysyl collagen propeptides dissociates
Leads on, in another pathway, to: Procollagen triple helix formation

(15) Association of procollagen type XXIII
Equation: 3 Alpha-1(XXIII) chains -> C-linked procollagen type XXIII trimer
Takes place in: endoplasmic reticulum lumen
The C-terminal propeptide region is necessary for the association of the three alpha chains into a trimeric non-helical procollagen. Alignment determines the composition of the trimer, brings the individual chains into the correct register and initiates formation of the triple helix at the C-terminus, which then proceeds to the N-terminus in a zipper-like fashion (Engel & Prockop 1991). Most early refolding studies were performed with collagen type III which contains a disulfide linkage at the C-terminus of its triple helix (Bächinger et al. 1978, Bruckner et al. 1978) that acts as a permanent linker even after removal of the non-collagenous domains.
Mutations within the C-propeptides further suggest that they are crucial for the correct interaction of the three polypeptide chains and for subsequent correct folding (refs. in Boudko et al. 2011).
Where:
  Alpha-1(XXIII) chains = any of 3x4Hyp-3Hyp-GalHyl-COL23A1, 3x4Hyp-3Hyp-5Hyl-COL23A1, 3x4Hyp-3Hyp-GlcGalHyl-COL23A1, 3x4Hyp-3Hyp-COL23A1, 3x4Hyp-GalHyl-COL23A1, 3x4Hyp-5Hyl-COL23A1, 3x4Hyp-GlcGalHyl-COL23A1, 3x4Hyp-COL23A1, GalHyl-COL23A1, 5Hyl-COL23A1, COL23A1, GlcGalHyl-COL23A1
  3x4Hyp-3Hyp-GalHyl-COL23A1: with 3 x (2S,4R)-4-hydroxyproline, (2S,3S)-3-hydroxyproline, O5-galactosyl-L-hydroxylysine
  3x4Hyp-3Hyp-5Hyl-COL23A1: with 3 x (2S,4R)-4-hydroxyproline, (2S,3S)-3-hydroxyproline, (2S,5R)-5-hydroxylysine
  3x4Hyp-3Hyp-GlcGalHyl-COL23A1: with 3 x (2S,4R)-4-hydroxyproline, (2S,3S)-3-hydroxyproline, O5-glucosylgalactosyl-L-hydroxylysine
  3x4Hyp-3Hyp-COL23A1: with 3 x (2S,4R)-4-hydroxyproline, (2S,3S)-3-hydroxyproline
  3x4Hyp-GalHyl-COL23A1: with 3 x (2S,4R)-4-hydroxyproline, O5-galactosyl-L-hydroxylysine
  3x4Hyp-5Hyl-COL23A1: with 3 x (2S,4R)-4-hydroxyproline, (2S,5R)-5-hydroxylysine
  3x4Hyp-GlcGalHyl-COL23A1: with 3 x (2S,4R)-4-hydroxyproline, O5-glucosylgalactosyl-L-hydroxylysine
  3x4Hyp-COL23A1: with 3 x (2S,4R)-4-hydroxyproline
  GalHyl-COL23A1: with O5-galactosyl-L-hydroxylysine
  5Hyl-COL23A1: with (2S,5R)-5-hydroxylysine
  GlcGalHyl-COL23A1: with O5-glucosylgalactosyl-L-hydroxylysine
  C-linked procollagen type XXIII trimer = complex of 3 Alpha-1(XXIII) chains
Evidence (PubMed): 1867713, 710450, 22001560, 710449, 171650
Follows, from another pathway: P4HB:4-Hyp collagen propeptides dissociates; Prolyl 3-hydroxylases:Fe2+:3,4-Hyp collagen propeptides dissociates; Lysyl hydroxylated collagen propeptides dissociate from Lysyl hydroxylases; COLGALT1,COLGALT2:Galactosyl-hydroxylysyl collagen propeptides dissociates; PLOD3:Fe2+ dimer:Galactosyl-hydroxylysyl collagen propeptides dissociates; PLOD3:Fe2+ dimer:Glucosyl-galactosyl-hydroxylysyl collagen propeptides dissociates
Leads on, in another pathway, to: Procollagen triple helix formation

(16) Association of procollagen type XXIV
Equation: 3 Alpha-1(XXIV) propeptides -> C-linked procollagen type XXIV trimer
Takes place in: endoplasmic reticulum lumen
The C-terminal propeptide region is necessary for the initial association of three alpha chains into a trimeric non-helical procollagen. Alignment determines the composition of the trimer, brings the individual chains into the correct register and initiates formation of the triple helix at the C-terminus, which then proceeds to the N-terminus in a zipper-like fashion (Engel & Prockop 1991). Most early refolding studies were performed with collagen type III which contains a disulfide linkage at the C-terminus of its triple helix (Bächinger et al. 1978, Bruckner et al. 1978) that acts as a permanent linker even after removal of the non-collagenous domains.
Mutations within the C-propeptides further suggest that they are crucial for the correct interaction of the three polypeptide chains and for subsequent correct folding (refs. in Boudko et al. 2011).
Where:
  Alpha-1(XXIV) propeptides = any of 3x4Hyp-3Hyp-GalHyl-COL24A1, 3x4Hyp-3Hyp-5Hyl-COL24A1, 3x4Hyp-3Hyp-GlcGalHyl-COL24A1, 3x4Hyp-3Hyp-COL24A1, 3x4Hyp-GalHyl-COL24A1, 3x4Hyp-5Hyl-COL24A1, 3x4Hyp-GlcGalHyl-COL24A1, 3x4Hyp-COL24A1, GalHyl-COL24A1, 5Hyl-COL24A1, GlcGalHyl-COL24A1, COL24A1
  3x4Hyp-3Hyp-GalHyl-COL24A1: with 3 x (2S,4R)-4-hydroxyproline, (2S,3S)-3-hydroxyproline, O5-galactosyl-L-hydroxylysine
  3x4Hyp-3Hyp-5Hyl-COL24A1: with 3 x (2S,4R)-4-hydroxyproline, (2S,3S)-3-hydroxyproline, (2S,5R)-5-hydroxylysine
  3x4Hyp-3Hyp-GlcGalHyl-COL24A1: with 3 x (2S,4R)-4-hydroxyproline, (2S,3S)-3-hydroxyproline, O5-glucosylgalactosyl-L-hydroxylysine
  3x4Hyp-3Hyp-COL24A1: with 3 x (2S,4R)-4-hydroxyproline, (2S,3S)-3-hydroxyproline
  3x4Hyp-GalHyl-COL24A1: with 3 x (2S,4R)-4-hydroxyproline, O5-galactosyl-L-hydroxylysine
  3x4Hyp-5Hyl-COL24A1: with 3 x (2S,4R)-4-hydroxyproline, (2S,5R)-5-hydroxylysine
  3x4Hyp-GlcGalHyl-COL24A1: with 3 x (2S,4R)-4-hydroxyproline, O5-glucosylgalactosyl-L-hydroxylysine
  3x4Hyp-COL24A1: with 3 x (2S,4R)-4-hydroxyproline
  GalHyl-COL24A1: with O5-galactosyl-L-hydroxylysine
  5Hyl-COL24A1: with (2S,5R)-5-hydroxylysine
  GlcGalHyl-COL24A1: with O5-glucosylgalactosyl-L-hydroxylysine
  C-linked procollagen type XXIV trimer = complex of 3 Alpha-1(XXIV) propeptides
Evidence (PubMed): 1867713, 710450, 22001560, 710449, 171650
Follows, from another pathway: P4HB:4-Hyp collagen propeptides dissociates; Prolyl 3-hydroxylases:Fe2+:3,4-Hyp collagen propeptides dissociates; Lysyl hydroxylated collagen propeptides dissociate from Lysyl hydroxylases; COLGALT1,COLGALT2:Galactosyl-hydroxylysyl collagen propeptides dissociates; PLOD3:Fe2+ dimer:Galactosyl-hydroxylysyl collagen propeptides dissociates; PLOD3:Fe2+ dimer:Glucosyl-galactosyl-hydroxylysyl collagen propeptides dissociates
Leads on, in another pathway, to: Procollagen triple helix formation

(17) Association of procollagen type XXII
Equation: 3 Alpha-1(XXII) chains -> C-linked procollagen type XXII trimer
Takes place in: endoplasmic reticulum lumen
The C-terminal propeptide region is necessary for association of the three alpha chains into a trimeric non-helical procollagen. Alignment determines the composition of the trimer, brings the individual chains into the correct register and initiates formation of the triple helix at the C-terminus, which then proceeds to the N-terminus in a zipper-like fashion (Engel & Prockop 1991). Most early refolding studies were performed with collagen type III which contains a disulfide linkage at the C-terminus of its triple helix (Bächinger et al. 1978, Bruckner et al. 1978) that acts as a permanent linker even after removal of the non-collagenous domains.
Mutations within the C-propeptides further suggest that they are crucial for the correct interaction of the three polypeptide chains and for subsequent correct folding (refs. in Boudko et al. 2011).
Where:
  Alpha-1(XXII) chains = any of 3x4Hyp-3Hyp-GalHyl-COL12A1, 3x4Hyp-3Hyp-5Hyl-COL22A1, 3x4Hyp-3Hyp-GlcGalHyl-COL22A1, 3x4Hyp-3Hyp-COL22A1, 3x4Hyp-GalHyl-COL22A1, 3x4Hyp-5Hyl-COL22A1, 3x4Hyp-GlcGalHyl-COL22A1, 3x4Hyp-COL22A1, GalHyl-COL22A1, 5Hyl-COL22A1, COL22A1, GlcGalHyl-COL22A1
  3x4Hyp-3Hyp-GalHyl-COL12A1: with 3 x (2S,4R)-4-hydroxyproline, (2S,3S)-3-hydroxyproline, O5-galactosyl-L-hydroxylysine
  3x4Hyp-3Hyp-5Hyl-COL22A1: with 3 x (2S,4R)-4-hydroxyproline, (2S,3S)-3-hydroxyproline, (2S,5R)-5-hydroxylysine
  3x4Hyp-3Hyp-GlcGalHyl-COL22A1: with 3 x (2S,4R)-4-hydroxyproline, (2S,3S)-3-hydroxyproline, O5-glucosylgalactosyl-L-hydroxylysine
  3x4Hyp-3Hyp-COL22A1: with 3 x (2S,4R)-4-hydroxyproline, (2S,3S)-3-hydroxyproline
  3x4Hyp-GalHyl-COL22A1: with 3 x (2S,4R)-4-hydroxyproline, O5-galactosyl-L-hydroxylysine
  3x4Hyp-5Hyl-COL22A1: with 3 x (2S,4R)-4-hydroxyproline, (2S,5R)-5-hydroxylysine
  3x4Hyp-GlcGalHyl-COL22A1: with 3 x (2S,4R)-4-hydroxyproline, O5-glucosylgalactosyl-L-hydroxylysine
  3x4Hyp-COL22A1: with 3 x (2S,4R)-4-hydroxyproline
  GalHyl-COL22A1: with O5-galactosyl-L-hydroxylysine
  5Hyl-COL22A1: with (2S,5R)-5-hydroxylysine
  GlcGalHyl-COL22A1: with O5-glucosylgalactosyl-L-hydroxylysine
  C-linked procollagen type XXII trimer = complex of 3 Alpha-1(XXII) chains
Evidence (PubMed): 1867713, 710450, 22001560, 710449, 171650
Follows, from another pathway: P4HB:4-Hyp collagen propeptides dissociates; Prolyl 3-hydroxylases:Fe2+:3,4-Hyp collagen propeptides dissociates; Lysyl hydroxylated collagen propeptides dissociate from Lysyl hydroxylases; COLGALT1,COLGALT2:Galactosyl-hydroxylysyl collagen propeptides dissociates; PLOD3:Fe2+ dimer:Galactosyl-hydroxylysyl collagen propeptides dissociates; PLOD3:Fe2+ dimer:Glucosyl-galactosyl-hydroxylysyl collagen propeptides dissociates
Leads on, in another pathway, to: Procollagen triple helix formation

(18) Association of procollagen type XXVII
Equation: 3 Alpha-1(XXVII) propeptides -> C-linked procollagen type XXVII trimer
Takes place in: endoplasmic reticulum lumen
The C-terminal propeptide region is necessary for the association of the alpha chains into a trimeric non-helical procollagen. Alignment determines the composition of the trimer, brings the individual chains into the correct register and initiates formation of the triple helix at the C-terminus, which then proceeds to the N-terminus in a zipper-like fashion (Engel & Prockop 1991). Most early refolding studies were performed with collagen type III which contains a disulfide linkage at the C-terminus of its triple helix (Bächinger et al. 1978, Bruckner et al. 1978) that acts as a permanent linker even after removal of the non-collagenous domains.
Mutations within the C-propeptides further suggest that they are crucial for the correct interaction of the three polypeptide chains and for subsequent correct folding (refs. in Boudko et al. 2011).
Where:
  Alpha-1(XXVII) propeptides = any of 3x4Hyp-3Hyp-GalHyl-COL27A1(42-1860), 3x4Hyp-3Hyp-5Hyl-COL27A1(42-1860), 3x4Hyp-3Hyp-GlcGalHyl-COL27A1(42-1860), 3x4Hyp-3Hyp-COL27A1(42-1860), 3x4Hyp-GalHyl-COL27A1(42-1860), 3x4Hyp-5Hyl-COL27A1(42-1860), 3x4Hyp-GlcGalHyl-COL27A1(42-1860), 3x4Hyp-COL27A1(42-1860), GalHyl-COL27A1(42-1860), 5Hyl-COL27A1(42-1860), COL27A1(42-1860), GlcGalHyl-COL27A1(42-1860)
  3x4Hyp-3Hyp-GalHyl-COL27A1(42-1860): with 3 x (2S,4R)-4-hydroxyproline, (2S,3S)-3-hydroxyproline, O5-galactosyl-L-hydroxylysine
  3x4Hyp-3Hyp-5Hyl-COL27A1(42-1860): with 3 x (2S,4R)-4-hydroxyproline, (2S,3S)-3-hydroxyproline, (2S,5R)-5-hydroxylysine
  3x4Hyp-3Hyp-GlcGalHyl-COL27A1(42-1860): with 3 x (2S,4R)-4-hydroxyproline, (2S,3S)-3-hydroxyproline, O5-glucosylgalactosyl-L-hydroxylysine
  3x4Hyp-3Hyp-COL27A1(42-1860): with 3 x (2S,4R)-4-hydroxyproline, (2S,3S)-3-hydroxyproline
  3x4Hyp-GalHyl-COL27A1(42-1860): with 3 x (2S,4R)-4-hydroxyproline, O5-galactosyl-L-hydroxylysine
  3x4Hyp-5Hyl-COL27A1(42-1860): with 3 x (2S,4R)-4-hydroxyproline, (2S,5R)-5-hydroxylysine
  3x4Hyp-GlcGalHyl-COL27A1(42-1860): with 3 x (2S,4R)-4-hydroxyproline, O5-glucosylgalactosyl-L-hydroxylysine
  3x4Hyp-COL27A1(42-1860): with 3 x (2S,4R)-4-hydroxyproline
  GalHyl-COL27A1(42-1860): with O5-galactosyl-L-hydroxylysine
  5Hyl-COL27A1(42-1860): with (2S,5R)-5-hydroxylysine
  GlcGalHyl-COL27A1(42-1860): with O5-glucosylgalactosyl-L-hydroxylysine
  C-linked procollagen type XXVII trimer = complex of 3 Alpha-1(XXVII) propeptides
Evidence (PubMed): 1867713, 710450, 22001560, 710449, 171650
Follows, from another pathway: P4HB:4-Hyp collagen propeptides dissociates; Prolyl 3-hydroxylases:Fe2+:3,4-Hyp collagen propeptides dissociates; Lysyl hydroxylated collagen propeptides dissociate from Lysyl hydroxylases; COLGALT1,COLGALT2:Galactosyl-hydroxylysyl collagen propeptides dissociates; PLOD3:Fe2+ dimer:Galactosyl-hydroxylysyl collagen propeptides dissociates; PLOD3:Fe2+ dimer:Glucosyl-galactosyl-hydroxylysyl collagen propeptides dissociates
Leads on, in another pathway, to: Procollagen triple helix formation

(19) Association of procollagen type XX
Equation: 3 Alpha-1(XX) chains -> C-linked procollagen type XX trimer
Takes place in: endoplasmic reticulum lumen
The C-terminal propeptide region is necessary for association of the three alpha chains into a trimeric non-helical procollagen. Alignment determines the composition of the trimer, brings the individual chains into the correct register and initiates formation of the triple helix at the C-terminus, which then proceeds to the N-terminus in a zipper-like fashion (Engel & Prockop 1991). Most early refolding studies were performed with collagen type III which contains a disulfide linkage at the C-terminus of its triple helix (Bächinger et al. 1978, Bruckner et al. 1978) that acts as a permanent linker even after removal of the non-collagenous domains.
Mutations within the C-propeptides further suggest that they are crucial for the correct interaction of the three polypeptide chains and for subsequent correct folding (refs. in Boudko et al. 2011).
Where:
  Alpha-1(XX) chains = any of 3x4Hyp-3Hyp-GalHyl-COL20A1, 3x4Hyp-3Hyp-5Hyl-COL20A1, 3x4Hyp-3Hyp-GlcGalHyl-COL20A1, 3x4Hyp-3Hyp-COL20A1, 3x4Hyp-GalHyl-COL20A1, 3x4Hyp-5Hyl-COL20A1, 3x4Hyp-GlcGalHyl-COL20A1, 3x4Hyp-COL20A1, GalHyl-COL20A1, 5Hyl-COL20A1, COL20A1, GlcGalHyl-COL20A1
  3x4Hyp-3Hyp-GalHyl-COL20A1: with 3 x (2S,4R)-4-hydroxyproline, (2S,3S)-3-hydroxyproline, O5-galactosyl-L-hydroxylysine
  3x4Hyp-3Hyp-5Hyl-COL20A1: with 3 x (2S,4R)-4-hydroxyproline, (2S,3S)-3-hydroxyproline, (2S,5R)-5-hydroxylysine
  3x4Hyp-3Hyp-GlcGalHyl-COL20A1: with 3 x (2S,4R)-4-hydroxyproline, (2S,3S)-3-hydroxyproline, O5-glucosylgalactosyl-L-hydroxylysine
  3x4Hyp-3Hyp-COL20A1: with 3 x (2S,4R)-4-hydroxyproline, (2S,3S)-3-hydroxyproline
  3x4Hyp-GalHyl-COL20A1: with 3 x (2S,4R)-4-hydroxyproline, O5-galactosyl-L-hydroxylysine
  3x4Hyp-5Hyl-COL20A1: with 3 x (2S,4R)-4-hydroxyproline, (2S,5R)-5-hydroxylysine
  3x4Hyp-GlcGalHyl-COL20A1: with 3 x (2S,4R)-4-hydroxyproline, O5-glucosylgalactosyl-L-hydroxylysine
  3x4Hyp-COL20A1: with 3 x (2S,4R)-4-hydroxyproline
  GalHyl-COL20A1: with O5-galactosyl-L-hydroxylysine
  5Hyl-COL20A1: with (2S,5R)-5-hydroxylysine
  GlcGalHyl-COL20A1: with O5-glucosylgalactosyl-L-hydroxylysine
  C-linked procollagen type XX trimer = complex of 3 Alpha-1(XX) chains
Evidence (PubMed): 1867713, 710450, 22001560, 710449, 171650
Follows, from another pathway: P4HB:4-Hyp collagen propeptides dissociates; Prolyl 3-hydroxylases:Fe2+:3,4-Hyp collagen propeptides dissociates; Lysyl hydroxylated collagen propeptides dissociate from Lysyl hydroxylases; COLGALT1,COLGALT2:Galactosyl-hydroxylysyl collagen propeptides dissociates; PLOD3:Fe2+ dimer:Galactosyl-hydroxylysyl collagen propeptides dissociates; PLOD3:Fe2+ dimer:Glucosyl-galactosyl-hydroxylysyl collagen propeptides dissociates
Leads on, in another pathway, to: Procollagen triple helix formation

(20) Association of procollagen type XXVI
Equation: 3 Alpha-1(XXVI) chains -> C-linked procollagen type XXVI trimer
Takes place in: endoplasmic reticulum lumen
The C-terminal propeptide region is necessary for association of the alpha chains into a trimeric non-helical procollagen. Alignment determines the composition of the trimer, brings the individual chains into the correct register and initiates formation of the triple helix at the C-terminus, which then proceeds to the N-terminus in a zipper-like fashion (Engel & Prockop 1991). Most early refolding studies were performed with collagen type III which contains a disulfide linkage at the C-terminus of its triple helix (Bächinger et al. 1978, Bruckner et al. 1978) that acts as a permanent linker even after removal of the non-collagenous domains.
Mutations within the C-propeptides further suggest that they are crucial for the correct interaction of the three polypeptide chains and for subsequent correct folding (refs. in Boudko et al. 2011).
Where:
  Alpha-1(XXVI) chains = any of 3x4Hyp-3Hyp-GalHyl-COL26A1, 3x4Hyp-3Hyp-5Hyl-COL26A1, 3x4Hyp-3Hyp-GlcGalHyl-COL26A1, 3x4Hyp-3Hyp-COL26A1, 3x4Hyp-GalHyl-COL26A1, 3x4Hyp-5Hyl-COL26A1, 3x4Hyp-GlcGalHyl-COL26A1, 3x4Hyp-COL26A1, GalHyl-COL26A1, 5Hyl-COL26A1, COL26A1, GlcGalHyl-COL26A1
  3x4Hyp-3Hyp-GalHyl-COL26A1: with 3 x (2S,4R)-4-hydroxyproline, (2S,3S)-3-hydroxyproline, O5-galactosyl-L-hydroxylysine
  3x4Hyp-3Hyp-5Hyl-COL26A1: with 3 x (2S,4R)-4-hydroxyproline, (2S,3S)-3-hydroxyproline, (2S,5R)-5-hydroxylysine
  3x4Hyp-3Hyp-GlcGalHyl-COL26A1: with 3 x (2S,4R)-4-hydroxyproline, (2S,3S)-3-hydroxyproline, O5-glucosylgalactosyl-L-hydroxylysine
  3x4Hyp-3Hyp-COL26A1: with 3 x (2S,4R)-4-hydroxyproline, (2S,3S)-3-hydroxyproline
  3x4Hyp-GalHyl-COL26A1: with 3 x (2S,4R)-4-hydroxyproline, O5-galactosyl-L-hydroxylysine
  3x4Hyp-5Hyl-COL26A1: with 3 x (2S,4R)-4-hydroxyproline, (2S,5R)-5-hydroxylysine
  3x4Hyp-GlcGalHyl-COL26A1: with 3 x (2S,4R)-4-hydroxyproline, O5-glucosylgalactosyl-L-hydroxylysine
  3x4Hyp-COL26A1: with 3 x (2S,4R)-4-hydroxyproline
  GalHyl-COL26A1: with O5-galactosyl-L-hydroxylysine
  5Hyl-COL26A1: with (2S,5R)-5-hydroxylysine
  GlcGalHyl-COL26A1: with O5-glucosylgalactosyl-L-hydroxylysine
  C-linked procollagen type XXVI trimer = complex of 3 Alpha-1(XXVI) chains
Evidence (PubMed): 1867713, 710450, 22001560, 710449, 171650
Follows, from another pathway: P4HB:4-Hyp collagen propeptides dissociates; Prolyl 3-hydroxylases:Fe2+:3,4-Hyp collagen propeptides dissociates; Lysyl hydroxylated collagen propeptides dissociate from Lysyl hydroxylases; COLGALT1,COLGALT2:Galactosyl-hydroxylysyl collagen propeptides dissociates; PLOD3:Fe2+ dimer:Galactosyl-hydroxylysyl collagen propeptides dissociates; PLOD3:Fe2+ dimer:Glucosyl-galactosyl-hydroxylysyl collagen propeptides dissociates
Leads on, in another pathway, to: Procollagen triple helix formation

(21) Association of procollagen type IX
Equation: Alpha-1(IX) chains + Alpha-3(IX) chains + Alpha-2(IX) chains -> C-linked procollagen type IX trimer
Takes place in: endoplasmic reticulum lumen
The propeptide C-terminal region is essential for association of three alpha chains into a trimeric non-helical procollagen. Alignment determines the composition of the trimer, brings the individual chains into the correct register and initiates formation of the triple helix at the C-terminus, which then proceeds to the N-terminus in a zipper-like fashion (Engel & Prockop 1991). Most early refolding studies were performed with collagen type III which contains a disulfide linkage at the C-terminus of its triple helix (Bächinger et al. 1978, Bruckner et al. 1978) that acts as a permanent linker even after removal of the non-collagenous domains.
Mutations within the C-propeptides further suggest that they are crucial for the correct interaction of the three polypeptide chains and for subsequent correct folding (refs. in Boudko et al. 2011).
Where:
  Alpha-1(IX) chains = any of 3x4Hyp-3Hyp-GalHyl-COL9A1, 3x4Hyp-3Hyp-5Hyl-COL9A1, 3x4Hyp-3Hyp-GlcGalHyl-COL9A1, 3x4Hyp-3Hyp-COL9A1, 3x4Hyp-GalHyl-COL9A1, 3x4Hyp-5Hyl-COL9A1, 3x4Hyp-GlcGalHyl-COL9A1, 3x4Hyp-COL9A1, GalHyl-COL9A1, 5Hyl-COL9A1, COL9A1, GlcGalHyl-COL9A1
  3x4Hyp-3Hyp-GalHyl-COL9A1: with 3 x (2S,4R)-4-hydroxyproline, (2S,3S)-3-hydroxyproline, O5-galactosyl-L-hydroxylysine
  3x4Hyp-3Hyp-5Hyl-COL9A1: with 3 x (2S,4R)-4-hydroxyproline, (2S,3S)-3-hydroxyproline, (2S,5R)-5-hydroxylysine
  3x4Hyp-3Hyp-GlcGalHyl-COL9A1: with 3 x (2S,4R)-4-hydroxyproline, (2S,3S)-3-hydroxyproline, O5-glucosylgalactosyl-L-hydroxylysine
  3x4Hyp-3Hyp-COL9A1: with 3 x (2S,4R)-4-hydroxyproline, (2S,3S)-3-hydroxyproline
  3x4Hyp-GalHyl-COL9A1: with 3 x (2S,4R)-4-hydroxyproline, O5-galactosyl-L-hydroxylysine
  3x4Hyp-5Hyl-COL9A1: with 3 x (2S,4R)-4-hydroxyproline, (2S,5R)-5-hydroxylysine
  3x4Hyp-GlcGalHyl-COL9A1: with 3 x (2S,4R)-4-hydroxyproline, O5-glucosylgalactosyl-L-hydroxylysine
  3x4Hyp-COL9A1: with 3 x (2S,4R)-4-hydroxyproline
  GalHyl-COL9A1: with O5-galactosyl-L-hydroxylysine
  5Hyl-COL9A1: with (2S,5R)-5-hydroxylysine
  GlcGalHyl-COL9A1: with O5-glucosylgalactosyl-L-hydroxylysine
  Alpha-3(IX) chains = any of 3x4Hyp-3Hyp-GalHyl-COL9A3, 3x4Hyp-3Hyp-5Hyl-COL9A3, 3x4Hyp-3Hyp-GlcGalHyl-COL9A3, 3Hyp-4Hyp-COL9A3, 3x4Hyp-GalHyl-COL9A3, 3x4Hyp-5Hyl-COL9A3, 3x4Hyp-GlcGalHyl-COL9A3, 3x4Hyp-COL9A3, GalHyl-COL9A3, COL9A3, GlcGalHyl-COL9A3
  3x4Hyp-3Hyp-GalHyl-COL9A3: with (2S,3S)-3-hydroxyproline, 3 x (2S,4R)-4-hydroxyproline, O5-galactosyl-L-hydroxylysine
  3x4Hyp-3Hyp-5Hyl-COL9A3: with (2S,3S)-3-hydroxyproline, 3 x (2S,4R)-4-hydroxyproline, (2S,5R)-5-hydroxylysine
  3x4Hyp-3Hyp-GlcGalHyl-COL9A3: with (2S,3S)-3-hydroxyproline, 3 x (2S,4R)-4-hydroxyproline, O5-glucosylgalactosyl-L-hydroxylysine
  3Hyp-4Hyp-COL9A3: with (2S,4R)-4-hydroxyproline, (2S,3S)-3-hydroxyproline
  3x4Hyp-GalHyl-COL9A3: with 3 x (2S,4R)-4-hydroxyproline, O5-galactosyl-L-hydroxylysine
  3x4Hyp-5Hyl-COL9A3: with 3 x (2S,4R)-4-hydroxyproline, (2S,5R)-5-hydroxylysine
  3x4Hyp-GlcGalHyl-COL9A3: with 3 x (2S,4R)-4-hydroxyproline, O5-glucosylgalactosyl-L-hydroxylysine
  3x4Hyp-COL9A3: with 3 x (2S,4R)-4-hydroxyproline
  GalHyl-COL9A3: with O5-galactosyl-L-hydroxylysine
  GlcGalHyl-COL9A3: with O5-glucosylgalactosyl-L-hydroxylysine
  Alpha-2(IX) chains = any of 3x4Hyp-3Hyp-GalHyl-COL9A2, 3x4Hyp-3Hyp-5Hyl-COL9A2, 3x4Hyp-3Hyp-GlcGalHyl-COL9A2, 3x4Hyp-3Hyp-COL9A2, 3x4Hyp-GalHyl-COL9A2, 3x4Hyp-5Hyl-COL9A2, 3x4Hyp-GlcGalHyl-COL9A2, 3x4Hyp-COL9A2, GalHyl-COL9A2, 5Hyl-COL9A2, COL9A2, GlcGalHyl-COL9A2
  3x4Hyp-3Hyp-GalHyl-COL9A2: with 3 x (2S,4R)-4-hydroxyproline, (2S,3S)-3-hydroxyproline, O5-galactosyl-L-hydroxylysine
  3x4Hyp-3Hyp-5Hyl-COL9A2: with 3 x (2S,4R)-4-hydroxyproline, (2S,3S)-3-hydroxyproline, (2S,5R)-5-hydroxylysine
  3x4Hyp-3Hyp-GlcGalHyl-COL9A2: with 3 x (2S,4R)-4-hydroxyproline, (2S,3S)-3-hydroxyproline, O5-glucosylgalactosyl-L-hydroxylysine
  3x4Hyp-3Hyp-COL9A2: with 3 x (2S,4R)-4-hydroxyproline, (2S,3S)-3-hydroxyproline
  3x4Hyp-GalHyl-COL9A2: with 3 x (2S,4R)-4-hydroxyproline, O5-galactosyl-L-hydroxylysine
  3x4Hyp-5Hyl-COL9A2: with 3 x (2S,4R)-4-hydroxyproline, (2S,5R)-5-hydroxylysine
  3x4Hyp-GlcGalHyl-COL9A2: with 3 x (2S,4R)-4-hydroxyproline, O5-glucosylgalactosyl-L-hydroxylysine
  3x4Hyp-COL9A2: with 3 x (2S,4R)-4-hydroxyproline
  GalHyl-COL9A2: with O5-galactosyl-L-hydroxylysine
  5Hyl-COL9A2: with (2S,5R)-5-hydroxylysine
  GlcGalHyl-COL9A2: with O5-glucosylgalactosyl-L-hydroxylysine
  C-linked procollagen type IX trimer = complex of Alpha-1(IX) chains, Alpha-3(IX) chains, Alpha-2(IX) chains
Evidence (PubMed): 1867713, 710450, 22001560, 710449, 171650
Follows, from another pathway: P4HB:4-Hyp collagen propeptides dissociates; Prolyl 3-hydroxylases:Fe2+:3,4-Hyp collagen propeptides dissociates; Lysyl hydroxylated collagen propeptides dissociate from Lysyl hydroxylases; COLGALT1,COLGALT2:Galactosyl-hydroxylysyl collagen propeptides dissociates; PLOD3:Fe2+ dimer:Galactosyl-hydroxylysyl collagen propeptides dissociates; PLOD3:Fe2+ dimer:Glucosyl-galactosyl-hydroxylysyl collagen propeptides dissociates
Leads on, in another pathway, to: Procollagen triple helix formation

(22) Association of procollagen type XXI
Equation: 3 Alpha-1(XXI) chains -> C-linked procollagen type XXI trimer
Takes place in: endoplasmic reticulum lumen
The C-terminal propeptide region is necessary to allow association of the three alpha chains into a trimeric non-helical procollagen. Alignment determines the composition of the trimer, brings the individual chains into the correct register and initiates formation of the triple helix at the C-terminus, which then proceeds to the N-terminus in a zipper-like fashion (Engel & Prockop 1991). Most early refolding studies were performed with collagen type III which contains a disulfide linkage at the C-terminus of its triple helix (Bächinger et al. 1978, Bruckner et al. 1978) that acts as a permanent linker even after removal of the non-collagenous domains.
Mutations within the C-propeptides further suggest that they are crucial for the correct interaction of the three polypeptide chains and for subsequent correct folding (refs. in Boudko et al. 2011).
Where:
  Alpha-1(XXI) chains = any of 3x4Hyp-3Hyp-GalHyl-COL21A1, 3x4Hyp-3Hyp-5Hyl-COL21A1, 3x4Hyp-3Hyp-GlcGalHyl-COL21A1, 3x4Hyp-3Hyp-COL21A1, 3x4Hyp-GalHyl-COL21A1, 3x4Hyp-5Hyl-COL21A1, 3x4Hyp-GlcGalHyl-COL21A1, GalHyl-COL22A1, 5Hyl-COL21A1, COL21A1, GlcGalHyl-COL21A1, 3x4Hyp-COL21A1
  3x4Hyp-3Hyp-GalHyl-COL21A1: with 3 x (2S,4R)-4-hydroxyproline, (2S,3S)-3-hydroxyproline, O5-galactosyl-L-hydroxylysine
  3x4Hyp-3Hyp-5Hyl-COL21A1: with 3 x (2S,4R)-4-hydroxyproline, (2S,3S)-3-hydroxyproline, (2S,5R)-5-hydroxylysine
  3x4Hyp-3Hyp-GlcGalHyl-COL21A1: with 3 x (2S,4R)-4-hydroxyproline, (2S,3S)-3-hydroxyproline, O5-glucosylgalactosyl-L-hydroxylysine
  3x4Hyp-3Hyp-COL21A1: with 3 x (2S,4R)-4-hydroxyproline, (2S,3S)-3-hydroxyproline
  3x4Hyp-GalHyl-COL21A1: with 3 x (2S,4R)-4-hydroxyproline, O5-galactosyl-L-hydroxylysine
  3x4Hyp-5Hyl-COL21A1: with 3 x (2S,4R)-4-hydroxyproline, (2S,5R)-5-hydroxylysine
  3x4Hyp-GlcGalHyl-COL21A1: with 3 x (2S,4R)-4-hydroxyproline, O5-glucosylgalactosyl-L-hydroxylysine
  5Hyl-COL21A1: with (2S,5R)-5-hydroxylysine
  GlcGalHyl-COL21A1: with O5-glucosylgalactosyl-L-hydroxylysine
  3x4Hyp-COL21A1: with 3 x (2S,4R)-4-hydroxyproline
  C-linked procollagen type XXI trimer = complex of 3 Alpha-1(XXI) chains
Evidence (PubMed): 1867713, 710450, 22001560, 710449, 171650
Follows, from another pathway: P4HB:4-Hyp collagen propeptides dissociates; Prolyl 3-hydroxylases:Fe2+:3,4-Hyp collagen propeptides dissociates; Lysyl hydroxylated collagen propeptides dissociate from Lysyl hydroxylases; COLGALT1,COLGALT2:Galactosyl-hydroxylysyl collagen propeptides dissociates; PLOD3:Fe2+ dimer:Galactosyl-hydroxylysyl collagen propeptides dissociates; PLOD3:Fe2+ dimer:Glucosyl-galactosyl-hydroxylysyl collagen propeptides dissociates
Leads on, in another pathway, to: Procollagen triple helix formation

(23) Association of procollagen type VI
Equation: Alpha-1(VI) chains + Alpha-3-6(VI) propeptides + Alpha-2(VI) chains -> C-linked procollagen type VI trimer
Takes place in: endoplasmic reticulum lumen
The C-terminal propeptide region is required for the association of three alpha chains into a trimeric non-helical procollagen. Alignment determines the composition of the trimer, brings the individual chains into the correct register and initiates formation of the triple helix at the C-terminus, which then proceeds to the N-terminus in a zipper-like fashion (Engel & Prockop 1991). Most early refolding studies were performed with collagen type III which contains a disulfide linkage at the C-terminus of its triple helix (Bächinger et al. 1978, Bruckner et al. 1978) that acts as a permanent linker even after removal of the non-collagenous domains.
Mutations within the C-propeptides further suggest that they are crucial for the correct interaction of the three polypeptide chains and for subsequent correct folding (refs. in Boudko et al. 2011).
Where:
  Alpha-1(VI) chains = any of 3x4Hyp-3Hyp-GalHyl-COL6A1, 3x4Hyp-3Hyp-5Hyl-COL6A1, 3x4Hyp-3Hyp-GlcGalHyl-COL6A1, 3x4Hyp-3Hyp-COL6A1, 3x4Hyp-GalHyl-COL6A1, 3x4Hyp-5Hyl-COL6A1, 3x4Hyp-GlcGalHyl-COL6A1, 3x4Hyp-COL6A1, GalHyl-COL6A1, 5Hyl-COL6A1, COL6A1, GlcGalHyl-COL6A1
  3x4Hyp-3Hyp-GalHyl-COL6A1: with 3 x (2S,4R)-4-hydroxyproline, (2S,3S)-3-hydroxyproline, O5-galactosyl-L-hydroxylysine
  3x4Hyp-3Hyp-5Hyl-COL6A1: with 3 x (2S,4R)-4-hydroxyproline, (2S,3S)-3-hydroxyproline, (2S,5R)-5-hydroxylysine
  3x4Hyp-3Hyp-GlcGalHyl-COL6A1: with 3 x (2S,4R)-4-hydroxyproline, (2S,3S)-3-hydroxyproline, O5-glucosylgalactosyl-L-hydroxylysine
  3x4Hyp-3Hyp-COL6A1: with 3 x (2S,4R)-4-hydroxyproline, (2S,3S)-3-hydroxyproline
  3x4Hyp-GalHyl-COL6A1: with 3 x (2S,4R)-4-hydroxyproline, O5-galactosyl-L-hydroxylysine
  3x4Hyp-5Hyl-COL6A1: with 3 x (2S,4R)-4-hydroxyproline, (2S,5R)-5-hydroxylysine
  3x4Hyp-GlcGalHyl-COL6A1: with 3 x (2S,4R)-4-hydroxyproline, O5-glucosylgalactosyl-L-hydroxylysine
  3x4Hyp-COL6A1: with 3 x (2S,4R)-4-hydroxyproline
  GalHyl-COL6A1: with O5-galactosyl-L-hydroxylysine
  5Hyl-COL6A1: with (2S,5R)-5-hydroxylysine
  GlcGalHyl-COL6A1: with O5-glucosylgalactosyl-L-hydroxylysine
  Alpha-3-6(VI) propeptides = any of Alpha-3(VI) propeptides, Alpha-5(VI) propeptides, Alpha-6(VI) propeptides
  Alpha-3(VI) propeptides = any of 3x4Hyp-3Hyp-GalHyl-COL6A3(26-3177
), 3x4Hyp-3Hyp-5Hyl-COL6A3(26-3177), 3x4Hyp-3Hyp-GlcGalHyl-COL6A3(26-3177), 3x4Hyp-3Hyp-COL6A3(26-3177), 3x4Hyp-GalHyl-COL6A3(26-3177), 3x4Hyp-5Hyl-COL6A3(26-3177), 3x4Hyp-GlcGalHyl-COL6A3(26-3177), 3x4Hyp-COL6A3(26-3176), GalHyl-COL6A3(26-3177), 5Hyl-COL6A3(26-3177), COL6A3(26-3177), GlcGalHyl-COL6A3(26-3177)
  3x4Hyp-3Hyp-GalHyl-COL6A3(26-3177
): with 3 x (2S,4R)-4-hydroxyproline, (2S,3S)-3-hydroxyproline, O5-galactosyl-L-hydroxylysine
  3x4Hyp-3Hyp-5Hyl-COL6A3(26-3177): with 3 x (2S,4R)-4-hydroxyproline, (2S,3S)-3-hydroxyproline, (2S,5R)-5-hydroxylysine
  3x4Hyp-3Hyp-GlcGalHyl-COL6A3(26-3177): with 3 x (2S,4R)-4-hydroxyproline, (2S,3S)-3-hydroxyproline, O5-glucosylgalactosyl-L-hydroxylysine
  3x4Hyp-3Hyp-COL6A3(26-3177): with 3 x (2S,4R)-4-hydroxyproline, (2S,3S)-3-hydroxyproline
  3x4Hyp-GalHyl-COL6A3(26-3177): with 3 x (2S,4R)-4-hydroxyproline, O5-galactosyl-L-hydroxylysine
  3x4Hyp-5Hyl-COL6A3(26-3177): with 3 x (2S,4R)-4-hydroxyproline, (2S,5R)-5-hydroxylysine
  3x4Hyp-GlcGalHyl-COL6A3(26-3177): with 3 x (2S,4R)-4-hydroxyproline, O5-glucosylgalactosyl-L-hydroxylysine
  3x4Hyp-COL6A3(26-3176): with 3 x (2S,4R)-4-hydroxyproline
  GalHyl-COL6A3(26-3177): with O5-galactosyl-L-hydroxylysine
  5Hyl-COL6A3(26-3177): with (2S,5R)-5-hydroxylysine
  GlcGalHyl-COL6A3(26-3177): with O5-glucosylgalactosyl-L-hydroxylysine
  Alpha-5(VI) propeptides = any of 3Hyp-4Hyp-GalHyl-COL6A5, 3Hyp-4Hyp-5Hyl-COL6A5, 3Hyp-4Hyp-GlcGalHyl-COL6A5, 3Hyp-4Hyp-COL6A5, 4Hyp-GalHyl-COL6A5, 4Hyp-5Hyl-COL6A5, 4Hyp-GlcGalHyl-COL6A5, 4Hyp-COL6A5, GalHyl-COL6A5, 5Hyl-COL6A5, GlcGalHyl-COL6A5, COL6A5
  3Hyp-4Hyp-GalHyl-COL6A5: with (2S,4R)-4-hydroxyproline, (2S,3S)-3-hydroxyproline, O5-galactosyl-L-hydroxylysine
  3Hyp-4Hyp-5Hyl-COL6A5: with (2S,4R)-4-hydroxyproline, (2S,3S)-3-hydroxyproline, (2S,5R)-5-hydroxylysine
  3Hyp-4Hyp-GlcGalHyl-COL6A5: with (2S,4R)-4-hydroxyproline, (2S,3S)-3-hydroxyproline, O5-glucosylgalactosyl-L-hydroxylysine
  3Hyp-4Hyp-COL6A5: with (2S,4R)-4-hydroxyproline, (2S,3S)-3-hydroxyproline
  4Hyp-GalHyl-COL6A5: with (2S,4R)-4-hydroxyproline, O5-galactosyl-L-hydroxylysine
  4Hyp-5Hyl-COL6A5: with (2S,4R)-4-hydroxyproline, (2S,5R)-5-hydroxylysine
  4Hyp-GlcGalHyl-COL6A5: with (2S,4R)-4-hydroxyproline, O5-glucosylgalactosyl-L-hydroxylysine
  4Hyp-COL6A5: with (2S,4R)-4-hydroxyproline
  GalHyl-COL6A5: with O5-galactosyl-L-hydroxylysine
  5Hyl-COL6A5: with (2S,5R)-5-hydroxylysine
  GlcGalHyl-COL6A5: with O5-glucosylgalactosyl-L-hydroxylysine
  Alpha-6(VI) propeptides = any of 3Hyp-4Hyp-GalHyl-COL6A6, 3Hyp-4Hyp-5Hyl-COL6A6, 3Hyp-4Hyp-GlcGalHyl-COL6A6, 3Hyp-4Hyp-COL6A6, 4Hyp-GalHyl-COL6A6, 4Hyp-5Hyl-COL6A6, 4Hyp-GlcGalHyl-COL6A6, 4Hyp-COL6A6, GalHyl-COL6A6, 5Hyl-COL6A6, COL6A6, GlcGalHyl-COL6A6
  3Hyp-4Hyp-GalHyl-COL6A6: with (2S,4R)-4-hydroxyproline, (2S,3S)-3-hydroxyproline, O5-galactosyl-L-hydroxylysine
  3Hyp-4Hyp-5Hyl-COL6A6: with (2S,4R)-4-hydroxyproline, (2S,3S)-3-hydroxyproline, (2S,5R)-5-hydroxylysine
  3Hyp-4Hyp-GlcGalHyl-COL6A6: with (2S,4R)-4-hydroxyproline, (2S,3S)-3-hydroxyproline, O5-glucosylgalactosyl-L-hydroxylysine
  3Hyp-4Hyp-COL6A6: with (2S,4R)-4-hydroxyproline, (2S,3S)-3-hydroxyproline
  4Hyp-GalHyl-COL6A6: with (2S,4R)-4-hydroxyproline, O5-galactosyl-L-hydroxylysine
  4Hyp-5Hyl-COL6A6: with (2S,4R)-4-hydroxyproline, (2S,5R)-5-hydroxylysine
  4Hyp-GlcGalHyl-COL6A6: with (2S,4R)-4-hydroxyproline, O5-glucosylgalactosyl-L-hydroxylysine
  4Hyp-COL6A6: with (2S,4R)-4-hydroxyproline
  GalHyl-COL6A6: with O5-galactosyl-L-hydroxylysine
  5Hyl-COL6A6: with (2S,5R)-5-hydroxylysine
  GlcGalHyl-COL6A6: with O5-glucosylgalactosyl-L-hydroxylysine
  Alpha-2(VI) chains = any of 3x4Hyp-3Hyp-GalHyl-COL6A2(257-1019), 3x4Hyp-3Hyp-5Hyl-COL6A2, 3x4Hyp-3Hyp-GlcGalHyl-COL6A2, 3x4Hyp-3Hyp-COL6A2, 3x4Hyp-GalHyl-COL6A2, 3x4Hyp-5Hyl-COL6A2, 3x4Hyp-GlcGalHyl-COL6A2, 3x4Hyp-COL6A2, GalHyl-COL6A2, 5Hyl-COL6A2, COL6A2, GlcGalHyl-COL6A2
  3x4Hyp-3Hyp-GalHyl-COL6A2(257-1019): with 3 x (2S,4R)-4-hydroxyproline, (2S,3S)-3-hydroxyproline, O5-galactosyl-L-hydroxylysine
  3x4Hyp-3Hyp-5Hyl-COL6A2: with 3 x (2S,4R)-4-hydroxyproline, (2S,3S)-3-hydroxyproline, (2S,5R)-5-hydroxylysine
  3x4Hyp-3Hyp-GlcGalHyl-COL6A2: with 3 x (2S,4R)-4-hydroxyproline, (2S,3S)-3-hydroxyproline, O5-glucosylgalactosyl-L-hydroxylysine
  3x4Hyp-3Hyp-COL6A2: with 3 x (2S,4R)-4-hydroxyproline, (2S,3S)-3-hydroxyproline
  3x4Hyp-GalHyl-COL6A2: with 3 x (2S,4R)-4-hydroxyproline, O5-galactosyl-L-hydroxylysine
  3x4Hyp-5Hyl-COL6A2: with 3 x (2S,4R)-4-hydroxyproline, (2S,5R)-5-hydroxylysine
  3x4Hyp-GlcGalHyl-COL6A2: with 3 x (2S,4R)-4-hydroxyproline, O5-glucosylgalactosyl-L-hydroxylysine
  3x4Hyp-COL6A2: with 3 x (2S,4R)-4-hydroxyproline
  GalHyl-COL6A2: with O5-galactosyl-L-hydroxylysine
  5Hyl-COL6A2: with (2S,5R)-5-hydroxylysine
  GlcGalHyl-COL6A2: with O5-glucosylgalactosyl-L-hydroxylysine
  C-linked procollagen type VI trimer = complex of Alpha-1(VI) chains, Alpha-3-6(VI) propeptides, Alpha-2(VI) chains
Evidence (PubMed): 1867713, 710450, 22001560, 710449, 171650
Follows, from another pathway: P4HB:4-Hyp collagen propeptides dissociates; Prolyl 3-hydroxylases:Fe2+:3,4-Hyp collagen propeptides dissociates; Lysyl hydroxylated collagen propeptides dissociate from Lysyl hydroxylases; COLGALT1,COLGALT2:Galactosyl-hydroxylysyl collagen propeptides dissociates; PLOD3:Fe2+ dimer:Galactosyl-hydroxylysyl collagen propeptides dissociates; PLOD3:Fe2+ dimer:Glucosyl-galactosyl-hydroxylysyl collagen propeptides dissociates
Leads on, in another pathway, to: Procollagen triple helix formation

(24) Association of procollagen type XVI
Equation: 3 Alpha-1(XVI) chains -> C-linked procollagen type XVI trimer
Takes place in: endoplasmic reticulum lumen
The C-terminal propeptide region is needed for association of the three alpha chains into a trimeric non-helical procollagen. Alignment determines the composition of the trimer, brings the individual chains into the correct register and initiates formation of the triple helix at the C-terminus, which then proceeds to the N-terminus in a zipper-like fashion (Engel & Prockop 1991). Most early refolding studies were performed with collagen type III which contains a disulfide linkage at the C-terminus of its triple helix (Bächinger et al. 1978, Bruckner et al. 1978) that acts as a permanent linker even after removal of the non-collagenous domains.
Mutations within the C-propeptides further suggest that they are crucial for the correct interaction of the three polypeptide chains and for subsequent correct folding (refs. in Boudko et al. 2011).
Where:
  Alpha-1(XVI) chains = any of 3x4Hyp-3Hyp-GalHyl-COL16A1, 3x4Hyp-3Hyp-5Hyl-COL16A1, 3x4Hyp-3Hyp-GlcGalHyl-COL16A1, 3x4Hyp-3Hyp-COL16A1, 3x4Hyp-GalHyl-COL16A1, 3x4Hyp-5Hyl-COL16A1, 3x4Hyp-GlcGalHyl-COL16A1, 3x4Hyp-COL16A1, GalHyl-COL16A1, 5Hyl-COL16A1, COL16A1, GlcGalHyl-COL16A1
  3x4Hyp-3Hyp-GalHyl-COL16A1: with 3 x (2S,4R)-4-hydroxyproline, (2S,3S)-3-hydroxyproline, O5-galactosyl-L-hydroxylysine
  3x4Hyp-3Hyp-5Hyl-COL16A1: with 3 x (2S,4R)-4-hydroxyproline, (2S,3S)-3-hydroxyproline, (2S,5R)-5-hydroxylysine
  3x4Hyp-3Hyp-GlcGalHyl-COL16A1: with 3 x (2S,4R)-4-hydroxyproline, (2S,3S)-3-hydroxyproline, O5-glucosylgalactosyl-L-hydroxylysine
  3x4Hyp-3Hyp-COL16A1: with 3 x (2S,4R)-4-hydroxyproline, (2S,3S)-3-hydroxyproline
  3x4Hyp-GalHyl-COL16A1: with 3 x (2S,4R)-4-hydroxyproline, O5-galactosyl-L-hydroxylysine
  3x4Hyp-5Hyl-COL16A1: with 3 x (2S,4R)-4-hydroxyproline, (2S,5R)-5-hydroxylysine
  3x4Hyp-GlcGalHyl-COL16A1: with 3 x (2S,4R)-4-hydroxyproline, O5-glucosylgalactosyl-L-hydroxylysine
  3x4Hyp-COL16A1: with 3 x (2S,4R)-4-hydroxyproline
  GalHyl-COL16A1: with O5-galactosyl-L-hydroxylysine
  5Hyl-COL16A1: with (2S,5R)-5-hydroxylysine
  GlcGalHyl-COL16A1: with O5-glucosylgalactosyl-L-hydroxylysine
  C-linked procollagen type XVI trimer = complex of 3 Alpha-1(XVI) chains
Evidence (PubMed): 1867713, 710450, 22001560, 710449, 171650
Follows, from another pathway: P4HB:4-Hyp collagen propeptides dissociates; Prolyl 3-hydroxylases:Fe2+:3,4-Hyp collagen propeptides dissociates; Lysyl hydroxylated collagen propeptides dissociate from Lysyl hydroxylases; COLGALT1,COLGALT2:Galactosyl-hydroxylysyl collagen propeptides dissociates; PLOD3:Fe2+ dimer:Galactosyl-hydroxylysyl collagen propeptides dissociates; PLOD3:Fe2+ dimer:Glucosyl-galactosyl-hydroxylysyl collagen propeptides dissociates
Leads on, in another pathway, to: Procollagen triple helix formation

(25) Association of procollagen type VIII
Equation: 2 Alpha-1(VIII) chains + Alpha-2(VIII) chains -> C-linked procollagen type VIII trimer
Takes place in: endoplasmic reticulum lumen
The C-terminal propeptide region is essential for the association of three alpha chains into a trimeric non-helical procollagen. Alignment determines the composition of the trimer, brings the individual chains into the correct register and initiates formation of the triple helix at the C-terminus, which then proceeds to the N-terminus in a zipper-like fashion (Engel & Prockop 1991). Most early refolding studies were performed with collagen type III which contains a disulfide linkage at the C-terminus of its triple helix (Bächinger et al. 1978, Bruckner et al. 1978) that acts as a permanent linker even after removal of the non-collagenous domains.
Mutations within the C-propeptides further suggest that they are crucial for the correct interaction of the three polypeptide chains and for subsequent correct folding (refs. in Boudko et al. 2011).
Where:
  Alpha-1(VIII) chains = any of 3x4Hyp-3Hyp-GalHyl-COL8A1(28-744), 3x4Hyp-3Hyp-5Hyl-COL8A1(28-744), 3x4Hyp-3Hyp-GlcGalHyl-COL8A1(28-744), 3x4Hyp-3Hyp-COL8A1(28-744), 3x4Hyp-GalHyl-COL8A1(28-744), 3x4Hyp-5Hyl-COL8A1(28-744), 3x4Hyp-GlcGalHyl-COL8A1(28-744), 3x4Hyp-COL8A1(28-744), GalHyl-COL8A1(28-744), 5Hyl-COL8A1(28-744), COL8A1(28-744), GlcGalHyl-COL8A1(28-744)
  3x4Hyp-3Hyp-GalHyl-COL8A1(28-744): with 3 x (2S,4R)-4-hydroxyproline, (2S,3S)-3-hydroxyproline, O5-galactosyl-L-hydroxylysine
  3x4Hyp-3Hyp-5Hyl-COL8A1(28-744): with 3 x (2S,4R)-4-hydroxyproline, (2S,3S)-3-hydroxyproline, (2S,5R)-5-hydroxylysine
  3x4Hyp-3Hyp-GlcGalHyl-COL8A1(28-744): with 3 x (2S,4R)-4-hydroxyproline, (2S,3S)-3-hydroxyproline, O5-glucosylgalactosyl-L-hydroxylysine
  3x4Hyp-3Hyp-COL8A1(28-744): with 3 x (2S,4R)-4-hydroxyproline, (2S,3S)-3-hydroxyproline
  3x4Hyp-GalHyl-COL8A1(28-744): with 3 x (2S,4R)-4-hydroxyproline, O5-galactosyl-L-hydroxylysine
  3x4Hyp-5Hyl-COL8A1(28-744): with 3 x (2S,4R)-4-hydroxyproline, (2S,5R)-5-hydroxylysine
  3x4Hyp-GlcGalHyl-COL8A1(28-744): with 3 x (2S,4R)-4-hydroxyproline, O5-glucosylgalactosyl-L-hydroxylysine
  3x4Hyp-COL8A1(28-744): with 3 x (2S,4R)-4-hydroxyproline
  GalHyl-COL8A1(28-744): with O5-galactosyl-L-hydroxylysine
  5Hyl-COL8A1(28-744): with (2S,5R)-5-hydroxylysine
  GlcGalHyl-COL8A1(28-744): with O5-glucosylgalactosyl-L-hydroxylysine
  Alpha-2(VIII) chains = any of 3x4Hyp-3Hyp-GalHyl-COL8A2, 3x4Hyp-3Hyp-5Hyl-COL8A2, 3x4Hyp-3Hyp-GlcGalHyl-COL8A2, 3x4Hyp-3Hyp-COL8A2, 3x4Hyp-GalHyl-COL8A2, 3x4Hyp-5Hyl-COL8A2, 3x4Hyp-GlcGalHyl-COL8A2, 3x4Hyp-COL8A2, GalHyl-COL8A2, 5Hyl-COL8A2, COL8A2, GlcGalHyl-COL8A2
  3x4Hyp-3Hyp-GalHyl-COL8A2: with 3 x (2S,4R)-4-hydroxyproline, (2S,3S)-3-hydroxyproline, O5-galactosyl-L-hydroxylysine
  3x4Hyp-3Hyp-5Hyl-COL8A2: with 3 x (2S,4R)-4-hydroxyproline, (2S,3S)-3-hydroxyproline, (2S,5R)-5-hydroxylysine
  3x4Hyp-3Hyp-GlcGalHyl-COL8A2: with 3 x (2S,4R)-4-hydroxyproline, (2S,3S)-3-hydroxyproline, O5-glucosylgalactosyl-L-hydroxylysine
  3x4Hyp-3Hyp-COL8A2: with 3 x (2S,4R)-4-hydroxyproline, (2S,3S)-3-hydroxyproline
  3x4Hyp-GalHyl-COL8A2: with 3 x (2S,4R)-4-hydroxyproline, O5-galactosyl-L-hydroxylysine
  3x4Hyp-5Hyl-COL8A2: with 3 x (2S,4R)-4-hydroxyproline, (2S,5R)-5-hydroxylysine
  3x4Hyp-GlcGalHyl-COL8A2: with 3 x (2S,4R)-4-hydroxyproline, O5-glucosylgalactosyl-L-hydroxylysine
  3x4Hyp-COL8A2: with 3 x (2S,4R)-4-hydroxyproline
  GalHyl-COL8A2: with O5-galactosyl-L-hydroxylysine
  5Hyl-COL8A2: with (2S,5R)-5-hydroxylysine
  GlcGalHyl-COL8A2: with O5-glucosylgalactosyl-L-hydroxylysine
  C-linked procollagen type VIII trimer = complex of 2 Alpha-1(VIII) chains, Alpha-2(VIII) chains
Evidence (PubMed): 1867713, 710450, 22001560, 710449, 171650
Follows, from another pathway: P4HB:4-Hyp collagen propeptides dissociates; Prolyl 3-hydroxylases:Fe2+:3,4-Hyp collagen propeptides dissociates; Lysyl hydroxylated collagen propeptides dissociate from Lysyl hydroxylases; COLGALT1,COLGALT2:Galactosyl-hydroxylysyl collagen propeptides dissociates; PLOD3:Fe2+ dimer:Galactosyl-hydroxylysyl collagen propeptides dissociates; PLOD3:Fe2+ dimer:Glucosyl-galactosyl-hydroxylysyl collagen propeptides dissociates
Leads on, in another pathway, to: Procollagen triple helix formation

These steps make up the pathway: Collagen chain trimerization
Reactome R-HSA-8948216; GO: collagen fibril organization (GO:0030199)